Data on one enzyme class from the literature (BRENDA)
Reaction: 2-dehydro-3-deoxy-L-galactonate = pyruvate + L-Glyceraldehyde

Natural substrates and products:
- 2-dehydro-3-deoxy-L-galactonate <=> pyruvate + L-glyceraldehyde (the enzyme is part of the fungal pathway of D-galacturonate degradation); Trichoderma reesei [Hilditch 2007]

Substrates and products:
- the reaction with D-glyceraldehyde, dihydroxyacetone, diacetyl, acetone, glyoxal, acetaldehyde or formaldehyde plus pyruvate is below the detection limit; Trichoderma reesei [Hilditch 2007]
- 2-dehydro-3-deoxy-L-galactonate <=> pyruvate + L-glyceraldehyde (the reverse reaction is significantly stronger with L-glyceraldehyde as a substrate than with D-glyceraldehyde. No activity with D-threo-3-deoxy-hexulosonate); Trichoderma reesei [Hilditch 2007]
- pyruvate + glycolaldehyde -> ?; Trichoderma reesei [Hilditch 2007]
- pyruvate + L-glyceraldehyde <=> 2-dehydro-3-deoxy-L-galactonate; Trichoderma reesei [Hilditch 2007]
- pyruvate + methylglyoxal -> ?; Trichoderma reesei [Hilditch 2007]

Inhibitors (-):
- D-glyceraldehyde (inhibits reverse reaction with pyruvate and L-glyceraldehyde); Trichoderma reesei [Hilditch 2007]

KM:
- 0.5 mM for pyruvate (pH 7.0, 30°C); Trichoderma reesei [Hilditch 2007]
- 1.2 mM for L-glyceraldehyde (pH 7.0, 30°C); Trichoderma reesei [Hilditch 2007]
- 3.5 mM for 2-dehydro-3-deoxy-L-galactonate (pH 7.0, 30°C); Trichoderma reesei [Hilditch 2007]

Function:
- malfunction (the deletion of the gene results in a strain unable to grow on D-galacturonate and accumulating L-threo-3-deoxy-hexulosonate); Trichoderma reesei [Hilditch 2007]
- physiological function (the enzyme is induced during growth on D-galacturonate); Trichoderma reesei [Hilditch 2007]

Expression:
- up-regulated (induced in Hypocrea jecorina during growth on D-galacturonate); Trichoderma reesei [Hilditch 2007]

Source tissue:
- mycelium (the L-threo-3-deoxy-hexulosonate aldolase activity is induced during growth on D-galacturonate); Trichoderma reesei [Hilditch 2007]

Subunits:
- x * 33407, calculated from sequence; Trichoderma reesei [Hilditch 2007]
- x * 37000, SDS-PAGE; Trichoderma reesei [Hilditch 2007]

Molecular weight:
- 33407 Da (x * 33407, calculated from sequence); Trichoderma reesei [Hilditch 2007]
- 37000 Da (x * 37000, SDS-PAGE); Trichoderma reesei [Hilditch 2007]

Cloning:
- expression in Saccharomyces cerevisiae as a histidine-tagged protein; Trichoderma reesei [Hilditch 2007]

Enzyme: EC 4.1.2.54: L-threo-3-deoxy-hexylosonate aldolase.
Class: Lyases > Carbon-carbon lyases > Aldehyde-lyases
Synonyms: GAAC, Kdg1, LGA1
KEGG pathways: Pentose and glucuronate interconversions
MetaCyc pathways: D-galacturonate degradation IV; D-xylose degradation IV; D-xylose degradation to ethylene glycol (engineered)
BRENDA pathways: degradation of sugar acids
Protein:
- lga1 (A6Y9S5) (i.e. Trichoderma reesei); Trichoderma reesei [Hilditch 2007]
Names used:
- LGA1; Trichoderma reesei [Hilditch 2007]

References:
[Hilditch 2007] Hilditch, S.; Berghäll, S.; Kalkkinen, N.; Penttilä, M.; Richard, P. The missing link in the fungal D-galacturonate pathway: identification of the L-threo-3-deoxy-hexulosonate aldolase (2007), J. Biol. Chem., 282, 26195-26201.